VPH1 (SGD:S000005796)
GO-CAM causal activity model. Organism: Saccharomyces cerevisiae S288C.

Annotated activities:
- VPH1 acts in protein-containing complex assembly (output vacuolar proton-transporting V-type ATPase complex) [PMID 1385813, PMID 8798414]
- VPH1 acts in cellular hyperosmotic salinity response (occurs in fungal-type vacuole membrane) [PMID 41563376]
- VPH1 acts in vacuolar acidification [PMID 1385813]
- VPH1 acts in polyphosphate metabolic process [PMID 9933515]
- VPH1 acts in cellular hyperosmotic response [PMID 31023825]
- VPH1 has phosphatidylinositol-3,5-bisphosphate binding [PMID 31023825]
Other statements:
- VPH1 (contributes to proton-transporting ATPase activity, rotational mechanism) [PMID 1385813]
- VPH1 (contributes to proton-transporting ATPase activity, rotational mechanism) [PMID 8798414]
- VPH1 (located in fungal-type vacuole membrane) [PMID 18048916]
- VPH1 (located in fungal-type vacuole membrane) [PMID 22842922]
- VPH1 (located in fungal-type vacuole membrane) [PMID 27881666]
- VPH1 (located in fungal-type vacuole) [PMID 11853670]
- VPH1 (part of vacuolar proton-transporting V-type ATPase, V0 domain) [PMID 1385813]